Engineering micelles with hydrophilic-lipophilic balance to overcome intestinal barrier for oral therapeutic application
PMC12517172
